MNXR108048: 7,8-dihydro-7,8-dihydroxykynurenate:NAD+ oxidoreductase

Reaction: NADH (MNXM10) + H(+) (MNXM1) + 7,8-dihydroxykynurenate (MNXM2094) = 7,8-dihydro-7,8-dihydroxykynurenate (MNXM1535) + NAD(+) (MNXM8)
Mass and charge balanced.
Compounds:
- NADH (MNXM10; chebi:57945), C21H27N7O14P2, charge -2, SMILES NC(=O)C1=CN([C@@H]2O[C@H](COP(=O)([O-])OP(=O)([O-])OC[C@H]3O[C@@H](N4C=NC5=C4N=CN=C5N)[C@H](O)[C@@H]3O)[C@@H](O)[C@H]2O)C=CC1
- H(+) (MNXM1; mnx:PROTON), H, charge 1, SMILES [H+]
- 7,8-dihydroxykynurenate (MNXM2094; chebi:58171), C10H6NO5, charge -1, SMILES O=C([O-])C1=NC2=C(O)C(O)=CC=C2C(O)=C1
- 7,8-dihydro-7,8-dihydroxykynurenate (MNXM1535; chebi:58015), C10H8NO5, charge -1, SMILES O=C([O-])C1=CC(O)=C2C=CC(O)C(O)C2=N1
- NAD(+) (MNXM8; chebi:57540), C21H26N7O14P2, charge -1, SMILES NC(=O)C1=CC=C[N+]([C@@H]2O[C@H](COP(=O)([O-])OP(=O)([O-])OC[C@H]3O[C@@H](N4C=NC5=C4N=CN=C5N)[C@H](O)[C@@H]3O)[C@@H](O)[C@H]2O)=C1
EC numbers: 1.3.1.18 (kynurenate-7,8-dihydrodiol dehydrogenase)

The same reaction in each source database:
- KEGG R03251 (7,8-dihydro-7,8-dihydroxykynurenate:NAD+ oxidoreductase): 7,8-Dihydro-7,8-dihydroxykynurenate + NAD+ <=> 7,8-Dihydroxykynurenate + NADH + H+
- MetaCyc 1.3.1.18-RXN: 7,8-dihydro-7,8-dihydroxykynurenate + NAD+ => 7,8-dihydroxykynurenate + NADH
- Rhea 22248: 7,8-dihydro-7,8-dihydroxykynurenate + NAD(+) = 7,8-dihydroxykynurenate + NADH + H(+)
- ModelSEED rxn02328 (7,8-dihydro-7,8-dihydroxykynurenate:NAD+ oxidoreductase; 7,8-dihydro-7,8-dihydroxykynurenate dehydrogenase; 7,8-dihydroxykynurenic acid 7,8-diol dehydrogenase; R03251; kynurenate-7,8-dihydrodiol dehydrogenase): NAD + 7,8-Dihydro-7,8-dihydroxykynurenate = NADH + H+ + 7,8-Dihydroxykynurenate
